Extracellular adenosine-induced apoptosis of gastric cancer cells
Anticancer effect of adenosine on gastric cancer via diverse signaling pathways. Ayako Tsuchiya, et al. World J Gastroenterol. 2015 Oct 21;21(39):10931-10935. PMC4607894, F3

Extracellular adenosine-induced apoptosis of gastric cancer cells. A: The adenosine-induced apoptotic pathway for GT3-TKB and HGC-27 cells; B: The adenosine-induced apoptotic pathway for MKN28 and MKN45 cells. AMPK: AMP-activated protein kinase.

Possible Homo sapiens genes, matched automatically to the figure's text: PRKAA1, PRKAG3, PRKCH, PRKAB1, PRKAB2, PRKAA2, PRKCQ, PRKCG, PRKCE, PRKCI, PRKD3, PRKCZ, PLCG1, PRKAG1, PRKAG2, PRKCD, PRKCA, PLCG2, PRKCB
